Ribonuc-tri-P-reductases-active (cpd28105) in ModelSEED biochemistry

formula C2H3NOR2, charge 1; SMILES *[NH2+][CH]C(*)=O

Synonyms: an active ribonucleoside triphosphate reductase

MetaCyc Ribonuc-tri-P-reductases-active

Formed in:
- S-Adenosyl-L-methionine + Ribonuc-tri-P-reductases-inactive <=> L-Methionine + 5'-Deoxyadenosine + Ribonuc-tri-P-reductases-active (rxn20792, EC 1.97.1.-)
- S-Adenosyl-L-methionine + Reduced-flavodoxins + Ribonuc-tri-P-reductases-inactive <=> L-Methionine + H+ + 5'-Deoxyadenosine + Flavodoxins-Semiquinones + Ribonuc-tri-P-reductases-active (rxn46613)